Pathway: Alkaloid degradation
Organism: Pseudomonas putida (Arthrobacter siderocapsulatus)

Class: Alkaloid degradation

Member: Methylxanthine N1-demethylase NdmA, gene ndmA, UniProt H9N289, EC 1.14.13.178
  caffeine + NADH + O2 + H(+) = theobromine + formaldehyde + NAD(+) + H2O [RHEA:36267] PMID:22328667
  caffeine + NADPH + O2 + H(+) = theobromine + formaldehyde + NADP(+) + H2O [RHEA:36271] PMID:22328667
  theophylline + NADH + O2 + H(+) = 3-methylxanthine + formaldehyde + NAD(+) + H2O [RHEA:36279] PMID:22328667
  theophylline + NADPH + O2 + H(+) = 3-methylxanthine + formaldehyde + NADP(+) + H2O [RHEA:36275] PMID:22328667
  1,7-dimethylxanthine + NADH + O2 + H(+) = 7-methylxanthine + formaldehyde + NAD(+) + H2O [RHEA:30315] PMID:22328667
  1,7-dimethylxanthine + NADPH + O2 + H(+) = 7-methylxanthine + formaldehyde + NADP(+) + H2O [RHEA:36283] PMID:22328667
  Cofactors: [2Fe-2S] cluster
  Function: Involved in the caffeine degradation, which is the essential first step for assimilating the carbon and nitrogen in caffeine. Catalyzes the N1-demethylation of caffeine to produce theobromine and formaldehyde. Also catalyzes the N1-demethylation of theophylline, paraxanthine, and 1-methylxanthine to 3-methylxanthine, 7-methylxanthine, and xanthine, respectively. NADH is the preferred substrate.
